Curated chemical-gene interactions, Comparative Toxicogenomics Database
Organism: Homo sapiens

The compound results in decreased activity of protein:
- ALOX5, PTGES, PTGS1 (PMID 20933508)

Interactions in context:
- the compound inhibits the reaction [Lipopolysaccharides results in increased secretion of CXCL8 protein] (PMID 17315926)
- the compound inhibits the reaction [Lipopolysaccharides results in increased secretion of IL1B protein] (PMID 17315926)
- the compound inhibits the reaction [Lipopolysaccharides results in increased secretion of IL6 protein] (PMID 17315926)
- the compound inhibits the reaction [[PTGS1 protein results in increased metabolism of Arachidonic Acid] which results in increased chemical synthesis of 12-hydroxy-5,8,10-heptadecatrienoic acid] (PMID 20933508)
- the compound inhibits the reaction [[PTGS1 protein results in increased metabolism of Arachidonic Acid] which results in increased chemical synthesis of Thromboxane B2] (PMID 20933508)
- the compound inhibits the reaction [PTGS2 protein results in increased chemical synthesis of Dinoprostone] (PMID 20933508)
- the compound inhibits the reaction [Lipopolysaccharides results in increased secretion of TNF protein] (PMID 17315926)

Compound: arzanol (MeSH C517830)
